AKT1 (v-akt murine thymoma viral oncogene homolog 1)
Signalling relations curated in SPIKE. Organism: Homo sapiens.

- Member of: Akt (family)
- Upstream: PIK3R1 activates (+) AKT1 [Haake 2009, PMID 19442713]
- Upstream: RICTOR activates (+) AKT1 by phosphorylation [Huang 2009, PMID 19143635]
- Upstream: HSP90-CDC37 activates (+) AKT1 by physical interaction [Pearl 2005, PMID 15661534]
- Upstream: DNA-PK activates (+) AKT1 by phosphorylation. DNA-PK target seems to be AKT beta (AKT2) more than AKT1 [Dragoi 2005, PMID 15678105] [Boehme 2008, PMID 18505846]
- Upstream: MIR185 inhibits (-) AKT1. quantitative RT-PCR [Takahashi 2009, PMID 19688090]
- Upstream: PDPK1 activates (+) AKT1 by phosphorylation [Pazdrak 1995, PMID 7722458] [Kang 2001, PMID 11598012] [Crawley 1997, PMID 9169478] [DiDonato 1997, PMID 9252186] [Brown 1999, PMID 10207050] [Deng 1998, PMID 9642236] [Petro 2001, PMID 11042193] [Yamanashi 1997, PMID 9104825] [Gold 1999, PMID 10438924] [Sarbassov 2005, PMID 15718470] [Robson 2004, PMID 14993273] [Park 1996, PMID 8630736]
- Upstream: CASP3 inhibits (-) AKT1 by proteolytic processing [Bachelder 1999, PMID 10579725]
- Upstream: TRAF6 activates (+) AKT1 by ubiquitination [Yang 2009, PMID 19713527]
- Upstream: PLAC8 activates (+) the regulation of MDM2 by AKT1 by mrna stability, acting on AKT1 [Rogulski 2005, PMID 16170375]
- Upstream: PLAC8 activates (+) AKT1 by physical interaction [Rogulski 2005, PMID 16170375]
- Upstream: PPA1 inhibits (-) AKT1 by dephosphorylation [Fan 2008, PMID 18948619]
- Upstream: HSP90AA1 activates (+) AKT1 by physical interaction [Lanneau 2008, PMID 18266962]
- Upstream: HSPB2 activates (+) AKT1 by physical interaction [Lanneau 2008, PMID 18266962]
- Upstream: HSPB1 activates (+) AKT1 by physical interaction [Lanneau 2008, PMID 18266962]
- Upstream: HSP90 activates (+) AKT1 by physical interaction [Lanneau 2008, PMID 18266962]
- Upstream: PP1 inhibits (-) AKT1 by dephosphorylation [Fan 2008, PMID 18948619]
- Upstream: ATM activates (+) AKT1 by phosphorylation. Akt is phosphorylated on S473. [Guinea Viniegra 2004, PMID 15546863]
- Upstream: HSPB6 activates (+) AKT1 by physical interaction [Fan 2008, PMID 18948619]
- Upstream: TCL1A activates (+) AKT1 by physical interaction [Laine 2000, PMID 10983986]
- Upstream: PDK2 activates (+) AKT1 by phosphorylation [Hennessy 2005, PMID 16341064] [Gold 1999, PMID 10438924]
- Upstream: PTEN inhibits (-) AKT1 by indirect [Wang 2004, PMID 15184909]
- Downstream: AKT1 activates (+) CHUK [Haake 2009, PMID 19442713]
- Downstream: AKT1 activates (+) p53*/MDM2. Notes by CellDesigner

Phosphorylations on p53 prevent its binding to MDM2.
PMID: 15140942
MDM2 phosphorylation by AKT favors the binding of MDM2 to p53 and its following degradation.
PMID: 15574337
CDTYPE:HETERODIMER_ASSOCIATIONGenerated from Curie catalysis re157_c_s418 and reaction () [Chaussepied 2004, PMID 15574337] [Calzone 2008, PMID 18319725]
- Downstream: AKT1 inhibits (-) AKT1S1 by phosphorylation [Sancak 2007, PMID 17386266]
- Downstream: AKT1 activates (+) S1PR1 by phosphorylation [Lee 2001, PMID 11583630]
- Downstream: AKT1 activates (+) Evading apoptosis [Cheng 2011, PMID 21459131] [Hu 2005, PMID 15845651] [Kawabe 2012, PMID 21840619]
- Downstream: AKT1 inhibits (-) CDKN1B by phosphorylation [Fang 2011, PMID 22119715] [Shin 2002, PMID 12244301] [Lal 2009, PMID 19377290]
- Downstream: AKT1 inhibits (-) TSC2 by phosphorylation [Altomare 2005, PMID 16288292] [Findlay 2005, PMID 15661536]
- Downstream: AKT1 activates (+) CDKN1B by phosphorylation. Phosphorylation of p27 at Thr-157 by AKT-1 induce its cytoplasmic localization.PMID: 12851486 [Altomare 2005, PMID 16288292] [Larrea 2009, PMID 19829074]
- Downstream: AKT1 activates (+) CDKN1A by phosphorylation. Phosphorylation at T145 is catalyzed by the protein serine/threonine kinase Akt16775416 Generated from Curie catalysis re604_c_s418 and reaction (re604) [Xia 2011, PMID 21933447] [Li 2002, PMID 11756412] [Altomare 2005, PMID 16288292]
- Downstream: AKT1 inhibits (-) CDKN1A by phosphorylation [Fujita 2002, PMID 12042314] [Zhou 2001, PMID 11231573]
- Downstream: AKT1 inhibits (-) ITPRs by phosphorylation, acting on ITPR1 [Pinton 2008, PMID 18955969]
- Downstream: AKT1 activates (+) NOS3 by phosphorylation [Kolluru 2010, PMID 20363286] [Ferdinandy 2007, PMID 18048761] [Du 2001, PMID 11696579]
- Downstream: AKT1 inhibits (-) Foxos by phosphorylation, acting on FOXO1 [Maiese 2009, PMID 18985696] [Tothova 2007, PMID 17254970]
- Downstream: AKT1 inhibits (-) TBC1D1 by phosphorylation [Roach 2007, PMID 17274760]
- Downstream: AKT1 inhibits (-) TBC1D4 by phosphorylation [Roach 2007, PMID 17274760] [Bouzakri 2008, PMID 18276765]
- Downstream: AKT1 inhibits (-) FOXO3 by phosphorylation [van der Horst 2007, PMID 17522590]
- Downstream: AKT1 inhibits (-) FOXO4 by phosphorylation [van der Horst 2007, PMID 17522590]
- Downstream: AKT1 activates (+) Foxos by phosphorylation, acting on FOXO1 [Tothova 2007, PMID 17254970]
- Downstream: AKT1 activates (+) EP300 by phosphorylation [Sakamoto 2009, PMID 19158375]
- Downstream: AKT1 inhibits (-) the regulation of TSC2 by TSC1 by phosphorylation, acting on TSC2 [Inoki 2002, PMID 12172553]
- Downstream: AKT1 activates (+) SWI/SNF by phosphorylation, acting on SMARCC1 [Foster 2006, PMID 16568092]
- Downstream: AKT1 activates (+) SMARCC1 by phosphorylation [Foster 2006, PMID 16568092]
- Downstream: AKT1 activates (+) SMARCB1 by phosphorylation [Foster 2006, PMID 16568092]
- Downstream: AKT1 inhibits (-) ZFP36L1 by mrna stability [Benjamin 2006, PMID 17030608]
- Downstream: AKT1 regulates (effect not stated) AR by phosphorylation [Wen 2000, PMID 11156376]
- Downstream: AKT1 activates (+) YBX1 by phosphorylation [Sutherland 2005, PMID 15806160]
- Downstream: AKT1 inhibits (-) NR4A1 by phosphorylation [Pekarsky 2001, PMID 11274386]
- Downstream: AKT1 inhibits (-) GSK3A by phosphorylation [Cross 1995, PMID 8524413]
- Downstream: AKT1 activates (+) TERT by phosphorylation [Kang 1999, PMID 10224060]
- Downstream: AKT1 activates (+) NUAK1 by phosphorylation [Yang 2003, PMID 12919958]
- Downstream: AKT1 activates (+) XIAP by phosphorylation [Dan 2004, PMID 14645242]
- Downstream: AKT1 activates (+) SMAD3 by physical interaction [Conery 2004, PMID 15104092]
- Downstream: AKT1 activates (+) TOPBP1 by phosphorylation [Liu 2006, PMID 17006541]
- Downstream: AKT1 activates (+) MDM2 by phosphorylation [Feng 2004, PMID 15169778]
- Downstream: AKT1 inhibits (-) GSK3B by phosphorylation [Bongers 2007, PMID 17623045] [Nair 2008, PMID 18387957] [Fukumoto 2001, PMID 11278246]
- Downstream: AKT1 inhibits (-) RAF1 by phosphorylation [Zimmermann 1999, PMID 10576742] [Moelling 2002, PMID 12048182] [Pandey 2000, PMID 10618391]
- Downstream: AKT1 activates (+) NRF1 by phosphorylation [Piantadosi 2006, PMID 16230352]
- Downstream: AKT1 inhibits (-) BAD by phosphorylation [del Peso 1997, PMID 9381178] [Datta 1997, PMID 9346240] [Hennessy 2005, PMID 16341064] [Steelman 2004, PMID 14737178]
- Downstream: AKT1 inhibits (-) CASP9 by phosphorylation [Hennessy 2005, PMID 16341064] [Cardone 1998, PMID 9812896]
- Downstream: AKT1 inhibits (-) FOXO1 by phosphorylation [De Alvaro 2008, PMID 17962350] [Rescan 2001, PMID 11251083] [Jackson 2000, PMID 11030146] [Davis 1985, PMID 2984676] [Hennessy 2005, PMID 16341064] [Davis 1985, PMID 2987962]
- Downstream: AKT1 activates (+) CREB1 by phosphorylation [Jin 2005, PMID 15725726] [Du 1998, PMID 9829964]
- Downstream: AKT1 activates (+) NFkB by phosphorylation, acting on NFkB_sub_II [Wang 2004, PMID 15184909]
- Downstream: AKT1 activates (+) IKK by phosphorylation, acting on IKBKB [Wang 2004, PMID 15184909]
- Interacts with: BCL2L11 (Y2H) [PMID 17145710]; DVL1 [PMID 12533515]; DVL2 [PMID 12533515]; MDM2 [PMID 15527798]; SETDB1 (Y2H) [PMID 17577629]; NCF1C (IP) [PMID 16189514]; CHUK [PMID 10485710]; HSP90AA1 (IP) [PMID 16189514]; TERT (IP) [PMID 18775701]; SYK [PMID 19783684]; STK4 [PMID 17932490]; AKTIP (IP) [PMID 16189514]; NR4A1 (IP) [PMID 16713569]; FOXO4 [PMID 10217147]; IMPDH2 (IP) [PMID 16713569]; ILK (IP) [PMID 16189514]; BCL10 (Y2H) [PMID 17145710]; TOPBP1 [PMID 17006541]; MTCP1 (IP) [PMID 16189514]; PDPK1 (IP) [PMID 11438723, 16189514, 18662999]; SORBS2 (IP) [PMID 15784622]; CASP3 [PMID 17544405]; CDKN1B [PMID 12042314]; AR [PMID 11156376]; BAD [PMID 9651683]
- Interacts with: GSK3B (Y2H) [PMID 11035810, 17145710]; PEA15 (IP) [PMID 16189514]; FOXO1 [PMID 10102273]; FOXO3 [PMID 10102273]; CDC37 (Y2H) [PMID 17145710]; TCL1A (IP) [PMID 15169787, 16189514]; MTOR [PMID 11438723]; PPP2CA [PMID 11438723]; PPP2R1A [PMID 16044149]; PPL (IP) [PMID 16713569]; PRKCZ (IP) [PMID 16189514]; PTPN1 (IP) [PMID 16189514]; RAF1 (IP) [PMID 16189514, 19197339]; PEBP4 (IP) [PMID 19197339]; RPS6KB1 [PMID 11438723]; HSPB6 (IP) [PMID 18948619]